MNXR133346: reaction in the MetaNetX namespace

Reaction: (2E)-hexadecenoyl-CoA + Reduced electron-transferring flavoprotein = hexadecanoyl-CoA + Electron-transferring flavoprotein
Not balanced or not checked.
Compounds:
- (2E)-hexadecenoyl-CoA (MNXM1104633; chebi:61526), C37H60N7O17P3S, charge -4, SMILES CCCCCCCCCCCCC/C=C/C(=O)SCCNC(=O)CCNC(=O)[C@H](O)C(C)(C)COP(=O)([O-])OP(=O)([O-])OC[C@H]1O[C@@H](N2C=NC3=C2N=CN=C3N)[C@H](O)[C@@H]1OP(=O)([O-])[O-]
- Reduced electron-transferring flavoprotein (MNXM162270; keggC:C04570)
- hexadecanoyl-CoA (MNXM1106160; chebi:57379), C37H62N7O17P3S, charge -4, SMILES CCCCCCCCCCCCCCCC(=O)SCCNC(=O)CCNC(=O)[C@H](O)C(C)(C)COP(=O)([O-])OP(=O)([O-])OC[C@H]1O[C@@H](N2C=NC3=C2N=CN=C3N)[C@H](O)[C@@H]1OP(=O)([O-])[O-]
- Electron-transferring flavoprotein (MNXM2228; keggC:C04253)
EC numbers: 1.3.99

The same reaction in each source database:
- SABIO-RK 7277: Palmitoyl-CoA + Electron-transferring flavoprotein = trans-Hexadec-2-enoyl-CoA + Reduced electron-transferring flavoprotein
